rnf115 (ZFIN:ZDB-GENE-061215-82)
GO-CAM causal activity model. Organism: Danio rerio.

Annotated activities:
- rnf115a acts causally upstream of or within determination of left/right symmetry [mutant phenotype: PMID 29843777]